# PTS system, beta-glucoside (arbutin/salicin/cellobiose)-specific IIB component
KEGG ortholog K02752
Symbol: PTS-Asc-EIIB, ascF
EC: 2.7.1.-

Pathways:
- Glycolysis / Gluconeogenesis (ko00010)
- Phosphotransferase system (PTS) (ko02060)

Functional classification:
- KEGG modules > Structural complex > Environmental information processing > Phosphotransferase system (PTS) > M00272  PTS system, arbutin-, cellobiose-, and salicin-specific II component
- Enzymes > 2. Transferases > 2.7  Transferring phosphorus-containing groups > 2.7.1  Phosphotransferases with an alcohol group as acceptor > 2.7.1.-
- Transporters > Phosphotransferase System (PTS) > Enzyme II > Beta-glucoside (arbutin/salicin/cellobiose)-specific II component

Genes in model organisms:
- Escherichia coli K-12 MG1655: ascF

Cross-references:
- R04394 R05132
- COG: COG1264
- GO: 0008982
- TC: 4.A.1.2.3

References:
- Hall BG and Xu L. Nucleotide sequence, function, activation, and evolution of the cryptic asc operon of Escherichia coli K12. Mol Biol Evol 9:688-706 (1992) PMID:1630307
